Pathway: NAD(+) biosynthesis
Organism: Brucella suis (strain ATCC 23445 / NCTC 10510)

Class: Cofactor biosynthesis

Sub-pathway: nicotinate D-ribonucleotide from nicotinate
Step 1 of 1: Nicotinate phosphoribosyltransferase, gene pncB (BSUIS_A0117), UniProt B0CIM5, EC 6.3.4.21
  5-phospho-alpha-D-ribose 1-diphosphate + nicotinate + ATP + H2O = nicotinate beta-D-ribonucleotide + ADP + phosphate + diphosphate [RHEA:36163]
  Evidence for the pathway: by sequence model
